Ligand: Klk14
Organism: Mus musculus
Protein name: Kallikrein-14

Receptors in cell-cell communication lists:
1. F2r (Proteinase-activated receptor 1): listed by CellChatDB v2; KLK signalling; secreted signaling; PMID 35102281
2. F2rl1 (Proteinase-activated receptor 2): listed by CellChatDB v2; KLK signalling; secreted signaling; PMID 35102281